TRBV7-2
Organism: Homo sapiens
Identifier: A0A1B0GXF2
Protein name: T cell receptor beta variable 7-2

Regulation collected from pathway and interaction resources:
1. FOXP3 (Forkhead box protein P3) regulates transcription of TRBV7-2 [HTRIdb; PMID 20554955]

Intercellular roles and location: plasma membrane, receptor